Curated chemical-gene interactions, Comparative Toxicogenomics Database
Organism: Rattus norvegicus

Interactions in context:
- the compound inhibits the reaction [SLC29A1 protein results in increased uptake of Uridine] (PMID 9353301)

Effects on cell and tissue processes:
- [[cyhalothrin results in increased adenosine catabolic process] which results in decreased amination of Adenosine] which results in increased chemical synthesis of the compound, in Blood Platelets, Cell Membrane, Extracellular Space (PMID 31421116)
- [[cyhalothrin results in increased adenosine catabolic process] which results in decreased amination of Adenosine] which results in increased chemical synthesis of the compound, in Liver, Cell Membrane, Extracellular Space (PMID 31421116)
- [Clay affects inosine metabolic process] which results in increased abundance of the compound, in Liver (PMID 34517062)
- [Clay affects inosine metabolic process] which results in increased abundance of the compound, in Kidney (PMID 34517062)
- [colistinmethanesulfonic acid affects inosine metabolic process] which affects the abundance of the compound, in Kidney (PMID 35189178)
- [colistinmethanesulfonic acid affects inosine metabolic process] which results in increased abundance of the compound, in Liver (PMID 35189178)
- [ershiwuwei shanhu affects inosine metabolic process] which results in decreased abundance of the compound, in Liver (PMID 34517062)
- [ershiwuwei shanhu affects inosine metabolic process] which results in increased abundance of the compound, in Kidney (PMID 34517062)
- [Cisplatin affects regulation of metabolic process] which results in decreased abundance of the compound, in Kidney (PMID 31926187)
- [Indomethacin affects ribonucleoside metabolic process] which results in decreased abundance of the compound, in Urine (PMID 36868495)

Compound: Inosine (MeSH D007288)
